Reaction class: C8x-C8y:*-O5x:N4x+N5x-N4x+N4x; N5x-N4x:*-*:C8x+C8y-C8y+C8y
KEGG reaction class RC00143 (atom-type changes at the reaction centre, the different atoms and the matched atoms)

[Substrate-product pairs]
  IMP / Xanthosine 5'-phosphate
  Adenine / 8-Hydroxyadenine
  Hypoxanthine / Xanthine
  Urate / Xanthine
  1-Methylxanthine / 1-Methyluric acid

[Reactions]
  IMP + NAD+ + H2O <=> Xanthosine 5'-phosphate + NADH + H+ (R01130)
  Hypoxanthine + NAD+ + H2O <=> Xanthine + NADH + H+ (R01768)
  Hypoxanthine + Oxygen + H2O <=> Xanthine + Hydrogen peroxide (R01769)
  Xanthine + NAD+ + H2O <=> Urate + NADH + H+ (R02103)
  Xanthine + H2O + Oxygen <=> Urate + Hydrogen peroxide (R02107)
  1-Methylxanthine + H2O + Oxygen <=> 1-Methyluric acid + Hydrogen peroxide (R07942)
  Xanthine + 2-Oxoglutarate + Oxygen <=> Urate + Succinate + CO2 (R10920)
  Adenine + NAD+ + H2O <=> 8-Hydroxyadenine + NADH + H+ (R12987)

[Pathways]
  Purine metabolism (rn00230)
  Caffeine metabolism (rn00232)
  Metabolic pathways (rn01100)
  Biosynthesis of secondary metabolites (rn01110)
  Microbial metabolism in diverse environments (rn01120)
  Nucleotide metabolism (rn01232)

[Orthologs]
  xanthine dehydrogenase molybdenum-binding subunit [EC:1.17.1.4] (K00087)
  IMP dehydrogenase [EC:1.1.1.205] (K00088)
  xanthine dehydrogenase/oxidase [EC:1.17.1.4 1.17.3.2] (K00106)
  xanthine dehydrogenase YagR molybdenum-binding subunit [EC:1.17.1.4] (K11177)
  xanthine dehydrogenase YagS FAD-binding subunit [EC:1.17.1.4] (K11178)
  xanthine dehydrogenase FAD-binding subunit [EC:1.17.1.4] (K13479)
  xanthine dehydrogenase iron-sulfur-binding subunit (K13480)
  xanthine dehydrogenase small subunit [EC:1.17.1.4] (K13481)
  xanthine dehydrogenase large subunit [EC:1.17.1.4] (K13482)
  xanthine dehydrogenase YagT iron-sulfur-binding subunit (K13483)
